MNXR168504: reaction in the MetaNetX namespace

Reaction: a 1-acyl-sn-glycero-3-phosphocholine [side 1] + Na(+) [side 1] = a 1-acyl-sn-glycero-3-phosphocholine [side 2] + Na(+) [side 2]
Mass and charge balanced. Transport between compartments.
Compounds:
- a 1-acyl-sn-glycero-3-phosphocholine (MNXM1108002; chebi:58168), C9H19NO7P*, charge 0, SMILES [*]C(=O)OC[C@@H](O)COP(=O)([O-])OCC[N+](C)(C)C
- Na(+) (MNXM27; chebi:29101), Na, charge 1, SMILES [Na+]

The same reaction in each source database:
- Rhea 44376: a 1-acyl-sn-glycero-3-phosphocholine(in) + Na(+)(in) = a 1-acyl-sn-glycero-3-phosphocholine(out) + Na(+)(out)
